# ZNF609 (zinc finger protein 609)

Organism: Homo sapiens
Source: CollecTRI2
Regulator class: DNA-binding transcription factor
Content: signed links from curated resources and from text mining of abstracts (ExTRI2); counts in brackets are statements of an increase or a decrease

Activated targets (3):
- EGFR (epidermal growth factor receptor): ExTRI2 (2 up, 0 down); PMID 35236250
- PLPP2 (phospholipid phosphatase 2): ExTRI2; PMID 36419865
- PTGS2 (prostaglandin-endoperoxide synthase 2): ExTRI2; PMID 36097836

Repressed targets (4):
- GLI1 (GLI family zinc finger 1): ExTRI2; PMID 30570857
- BTG2 (BTG anti-proliferation factor 2): ExTRI2; PMID 31721211
- MIR150 (microRNA 150): ExTRI2; PMID 30570857
- MIR145 (microRNA 145): ExTRI2; PMID 33943007

Targets with no sign in the literature, given a positive sign by the database's default rules (6):
- FOXP4 (forkhead box P4): ExTRI2; PMID 30478938
- AKT3 (AKT serine/threonine kinase 3): ExTRI2; PMID 27903978, 31143378
- MIR188 (microRNA 188): ExTRI2; PMID 32273713
- E2F6 (E2F transcription factor 6): ExTRI2; PMID 33734009
- CDK6 (cyclin dependent kinase 6): ExTRI2; PMID 31632070
- GLI2 (GLI family zinc finger 2): ExTRI2; PMID 32398664
